Nitrogen metabolism in Cereibacter sphaeroides
Subsystem of Imam2013 - Metabolic network in Rhodobacter sphaeroides (iRsp1140) (BioModels MODEL1304240000), a genome-scale metabolic model of Cereibacter sphaeroides. It holds 12 reactions and 16 genes.

1. carbonic anhydrase
   HCO3- + H <=> CO2 + H2O  (cytosol)
   Genes: RSP_1377

2. acetamidase/formamidase
   Formamide + H2O => Formate + NH3  (cytosol)
   Genes: RSP_3508

3. D-amino acid dehydrogenase
   D-Phenylalanine + H2O + FAD => Phenylpyruvate + NH3 + FADH2  (cytosol)
   Genes: RSP_2316 or RSP_3113

4. nitric oxide reductase
   NADH + H + 2 Nitricoxide => Nitrousoxide + NAD + H2O  (cytosol)
   Genes: RSP_0321 and RSP_0322 and RSP_0323 and RSP_0324

5. nitrogenase molybdenum-iron protein
   16 ATP + Nitrogen + 4 Reducedferredoxin + 16 H2O => 16 Orthophosphate + 16 ADP + 4 Oxidizedferredoxin + 2 NH3 + Hydrogen + 6 H  (cytosol)
   Genes: RSP_0539 and RSP_0540 and RSP_0541

6. nitrogenase molybdenum-iron protein beta chain
   Acetylene + Reducedferredoxin + H + ATP + H2O <=> Ethylene + Oxidizedferredoxin + ADP + Orthophosphate  (cytosol)
   Genes: RSP_0539 and RSP_0540 and RSP_0541

7. NADPH-ferredoxin reductase
   Reducedferredoxin + NADP + H <=> Oxidizedferredoxin + NADPH  (cytosol)
   Genes: RSP_1939

8. RXN0511
   Reducedferredoxin + NAD + H <=> Oxidizedferredoxin + NADH  (cytosol)
   Genes: RSP_0900 or RSP_2793

9. amidase
   Acetamide + H2O => Acetate + NH3  (cytosol)
   Genes: RSP_3526 or RSP_3253

10. nitrogenase molybdenum-iron protein beta chain
   2 ATP + Reducedferredoxin + 2 H2O => 2 Orthophosphate + 2 ADP + Oxidizedferredoxin + Hydrogen  (cytosol)
   Genes: RSP_0539 and RSP_0540 and RSP_0541

11. nitrogenase molybdenum-iron protein beta chain
   16 ATP + Reducedferredoxin + 16 H2O => 16 Orthophosphate + 16 ADP + Oxidizedferredoxin + Hydrogen + 14 H  (cytosol)
   Genes: RSP_0539 and RSP_0540 and RSP_0541

12. nitrogenase molybdenum-iron protein beta chain
   ATP + Reducedferredoxin + H2O + H => Orthophosphate + ADP + Oxidizedferredoxin + Hydrogen  (cytosol)
   Genes: RSP_0539 and RSP_0540 and RSP_0541

Genes: RSP_1377, RSP_3508, RSP_2316, RSP_3113, RSP_0321, RSP_0322, RSP_0323, RSP_0324, RSP_0539, RSP_0540, RSP_0541, RSP_3526, RSP_3253, RSP_1939, RSP_0900, RSP_2793